Cyanamide: biotransformation pathway (enviPath, EAWAG-SOIL)

The primary pathway of cyanamide dissipation during under both aerobic and anaerobic conditions is the degradation to [14CO2] (i.e. complete mineralisation). Apart from the final degradation product CO2 no other major degradation products (> 10 % of applied radioactivity) occurred, neither under aerobic conditions nor under anaerobic conditions. Cyanamide degradation in soil both under aerobic and anaerobic conditions can be best described by using first order degradation kinetics. The following DT50 and DT90 values were calculated for the aerobic and anaerobic degradation of cyanamide in soil under laboratory conditions: DT50 aerobic: 0.5 days - 3 days, DT90 aerobic: 1.9 days, DT50 anaerobic: 34.7 days, DT90 anaerobic: 105 days. DT50 values of 6 to 12 days were found in one sand soil with a very low organic carbon content and with the lowest test concentration 6-fold higher than the maximum recommended application rate. Therefore these values can be considered as unrealistic worst case values. Cyanamide degradation in soil is influenced by the organic carbon content of soils, indicating that biotic degradation plays an important role in soil. Under field conditions cyanamide was degraded with a mean DT50field value of 1 day and a worst-case DT50field value of 1.63 days. Two weeks after application no cyanamide residues could be detected anymore and thus, the DT90field is less than 2 weeks.